MNXR94921: 3-methylmalate dehydrogenase

Reaction: NADH + 2-methyl-3-oxosuccinate = D-erythro-3-Methylmalate + NAD(+)
Not balanced or not checked.
Compounds:
- NADH (MNXM10; chebi:57945), C21H27N7O14P2, charge -2, SMILES NC(=O)C1=CN([C@@H]2O[C@H](COP(=O)([O-])OP(=O)([O-])OC[C@H]3O[C@@H](N4C=NC5=C4N=CN=C5N)[C@H](O)[C@@H]3O)[C@@H](O)[C@H]2O)C=CC1
- 2-methyl-3-oxosuccinate (MNXM1102097; biggM:2m3osuc)
- D-erythro-3-Methylmalate (MNXM725945; biggM:r3mmal)
- NAD(+) (MNXM8; chebi:57540), C21H26N7O14P2, charge -1, SMILES NC(=O)C1=CC=C[N+]([C@@H]2O[C@H](COP(=O)([O-])OP(=O)([O-])OC[C@H]3O[C@@H](N4C=NC5=C4N=CN=C5N)[C@H](O)[C@@H]3O)[C@@H](O)[C@H]2O)=C1
EC numbers: 1.1.1

The same reaction in each source database:
- BiGG 3MMD (3-methylmalate dehydrogenase): H+ + Nicotinamide adenine dinucleotide - reduced + 2-methyl-3-oxosuccinate = Nicotinamide adenine dinucleotide + D-erythro-3-Methylmalate
